Chylomicron remodeling

Organism: Homo sapiens
Source: Reactome R-HSA-8963901; GO: chylomicron remodeling (GO:0034371)

As chylomicrons circulate in the body, they acquire molecules of apolipoproteins C and E, and through interaction with endothelial lipases can lose a large fraction of their triacylglycerol. These changes convert them to chylomicron remnants which bind to LDL receptors, primarily on the surfaces of liver cells, clearing them from the circulation. This whole sequence of events is rapid: the normal lifespan of a chylomicron is 30 - 60 minutes (Redgrave 2004).
References, PMID: 14748717

Part of: Plasma lipoprotein remodeling

Steps in order:

Step 1. chylomicron => TG-depleted chylomicron + 50 long-chain fatty acids + 50 diacylglycerols
Reaction: mature CM => 50 LCFAs + 50 DAGs + TG-depleted chylomicron
Takes place in: extracellular region
Catalysed by: GPIHBP1:HSPG:LPL dimer [plasma membrane], lipoprotein lipase activity (active unit: LPL dimer) (EC 3.1.1.34)
Activated by: APOC2 | APOA5
Negative regulators: APOC3
Lipoprotein lipase dimers (LPL:LPL) are tethered to heparan sulfate proteoglycans (HSPG) at endothelial cell surfaces (Fernandez-Borja et al. 1996; Peterson et al. 1992). Both syndecan 1 (Rosenberg et al. 1997) and perlecan (Goldberg 1996) HSPG molecules are capable of tethering LPL. The LPL enzyme catalyzes the hydrolysis and release of triacylglycerols (TG) associated with circulating chylomicrons to leave a CM remnant (CR). This reaction is annotated here as causing the hydrolysis and release of 50 molecules of TG. In vivo, the number is much larger, and TG depletion probably occurs in the course of multiple encounters between a chylomicron and endothelial LPL. This reaction is strongly activated by chylomicron-associated apo C-II protein both in vivo and in vitro (Jackson et al. 1986). Chylomicron-associated apoC-II protein inhibits LPL activity in vitro (Brown and Baginsky 1972), and recent studies have indicated a positive regulatory role for apoA-5 protein, though its molecular mechanism of action remains unclear (Marcais et al. 2005; Merkel and Heeren 2005). CRs can then be taken up by liver parenchymal cells in two ways; 1) directly by the LDL receptor or 2) apoE/HSPG-directed uptake by LDL receptor-related proteins.
Where:
  mature CM = complex of APOC3, 3 CHEST, apoE, APOA2(24-100), APOA1(25-267), APOC2, ApoB-48:TG:PL complex, APOA4, 100 TAGs, 2 CHOL
  CHEST = cholesteryl ester
  ApoB-48:TG:PL complex = complex of apoB-48, 60 PL, 40 TAGs
  PL = phospholipid
  TAGs = triglyceride
  CHOL = cholesterol
  LCFAs = long-chain fatty acid
  DAGs = diglyceride
  TG-depleted chylomicron = complex of APOC3, 3 CHEST, apoE, APOA2(24-100), APOA1(25-267), APOC2, ApoB-48:TG:PL complex, APOA4, 50 TAGs, 2 CHOL
  GPIHBP1:HSPG:LPL dimer = complex of HSPG:LPL dimer, GPIHBP1
  HSPG:LPL dimer = complex of LPL dimer, HSPG
  LPL dimer = complex of 2 LPL
  HSPG = heparan sulfate proteoglycan
References, PMID: 8728311, 3942763, 16200205, 5057882, 1279089, 16200213, 9151776, 8732771
Follows, from another pathway: nascent chylomicron + spherical HDL:apoC-II:apoC-III:apoE =>spherical HDL + chylomicron (in Chylomicron assembly); GPIHBP1 binds HSPG:LPL dimer (in Assembly of active LPL and LIPC lipase complexes)
Next: step 2

Step 2. TG-depleted chylomicron + spherical HDL => chylomicron remnant + spherical HDL:apoA-I:apoA-II:apoA-IV:apoC-II:apoC-III
Reaction: spherical HDL + TG-depleted chylomicron => chylomicron remnant + spherical HDL:apoA-I:apoA-II:apoA-IV:apoC-II:apoC-III
Takes place in: extracellular region
Triacylglycerol (TG)-depleted chylomicrons transfer A and C apoproteins to spherical (mature) HDL, generating chylomicron remnants (Havel and Kane 2001). This transfer is arbitrarily annotated here as involving one molecule of each apolipoprotein. The molecular difference that enables nascent chylomicrons to accept apolipoproteins from sperical HDL and TG-depleted chylomicrons to donate them is unclear.
Where:
  spherical HDL = complex of 160 CHEST, 4 APOA1(25-267), 140 PL, 20 TAGs, 40 CHOL
  chylomicron remnant = complex of 3 CHEST, apoE, ApoB-48:TG:PL complex, 50 TAGs, 2 CHOL
  spherical HDL:apoA-I:apoA-II:apoA-IV:apoC-II:apoC-III = complex of APOC3, spherical HDL, APOA2(24-100), APOA1(25-267), APOC2, APOA4
Next: step 3

Step 3. chylomicron remnant + apoE => chylomicron remnant:apoE complex
Reaction: apoE + chylomicron remnant => chylomicron remnant:apoE complex
Takes place in: extracellular region
In the body, this binding involved apoE synthesized by hepatocytes and concentrated in the space of Disse, an extracellular compartment adjacent to the hepatocytes to which blood-borne lipoprotein particles have free access (Ji et al. 1994).
Where:
  chylomicron remnant:apoE complex = complex of apoE, chylomicron remnant
References, PMID: 8300609
Leads on, in another pathway, to: chylomicron remnant:apoE complex + LDLR => chylomicron remnant:apoE:LDLR complex (in Chylomicron clearance)

Genes (10): APOA1, APOA2, APOA4, APOA5, APOB, APOC2, APOC3, APOE, GPIHBP1, LPL